Reaction: ATP + Methylphosphonate <-> Adenine + alpha-D-Ribose 1-methylphosphonate 5-triphosphate (SABIO-RK)

Escherichia coli: alpha-D-ribose 1-methylphosphonate 5-triphosphate synthase (EC 2.7.8.37), phnI (P16687). Source: Intermediates in the transformation of phosphonates to phosphate by bacteria (PMID 22089136).
  ATP + Methylphosphonate => alpha-D-Ribose 1-methylphosphonate 5-triphosphate + Adenine; rate law Michaelis-Menten; recombinant; pH 8.5, 30 °C; Km(ATP) 5.6e-05 ± 7e-06 M, concentration(unknown compound) 1e-07 M, concentration(Methylphosphonate) 0.001 M, concentration(ATP) 0 to 0.0003 M, kcat 20 ± 1 s^-1, kcat/Km(ATP) 3.5e+05 ± 3e+04 M^-1 s^-1